RBM15 (Homo sapiens): relations recorded in Comparative Toxicogenomics Database
Gene-to-gene relations here were derived automatically, often by joining two papers through a shared chemical. They need not mean that one gene acts on the other.

RBM15 has its state changed by OGA.
RBM15 is affected by 17beta-estradiol [PMID 23019147]; 2-methylcholine [PMID 21179406]; 3',5'-cyclic UMP; Arsenic [PMID 35363433]; Cuprizon [PMID 34122009]; Enterolactone [PMID 19167446]; FR900359 [PMID 37730182]; Lactic Acid [PMID 30851411]; Resveratrol [PMID 19167446, 23557933]; Vincristine [PMID 23649840]; Zinc deficiency [PMID 18593933]; acrolein [PMID 32699268]; aflatoxin B1 [PMID 27153756, 30157460]; alpha-pinene [PMID 32699268]; benzatropine [PMID 34122009]; benzo[a]pyrene [PMID 27901495]; benzo[a]pyrene diol epoxide I [PMID 20018196]; cadmium sulfate [PMID 12064557]; caffeine [PMID 35688186]; carbamazepine [PMID 25979313]; cobalt dichloride [PMID 19320972]; coumarin [PMID 35688186]; coumestrol [PMID 19167446]; enzalutamide [PMID 30940724]; enzyme inhibitor [PMID 23301498].
RBM15 is affected by formaldehyde [PMID 20655997]; hexadecanoic acid [PMID 28073184]; hydrogen peroxide [PMID 18951874]; indometacin [PMID 16984733]; iron dichloride [PMID 35984750]; ivermectin [PMID 32959892]; nickel atom [PMID 24768652]; ozone [PMID 32699268]; paracetamol [PMID 21420995, 33387578]; quercetin [PMID 35688186]; ribonucleotide; sunitinib [PMID 31533062]; urethane [PMID 28818685]; valproic acid [PMID 23179753, 24383497, 24935251, 25979313, 27188386, 29427782]; volatile organic compound [PMID 32699268].